# High-throughput cluster 139
Organism: Saccharomyces cerevisiae S288C
Source: YHTP2008, clusters from affinity purification and mass spectrometry

Subunits:
- HMT1
- PSP2
- SCD6